Dopamine biosynthesis in Canis lupus familiaris (Dog) (Canis familiaris)

Class: Catecholamine biosynthesis

Sub-pathway: dopamine from L-tyrosine
Step 1 of 2: Tyrosine 3-monooxygenase, gene TH, UniProt Q76IQ3, EC 1.14.16.2
  (6R)-L-erythro-5,6,7,8-tetrahydrobiopterin + L-tyrosine + O2 => (4aS,6R)-4a-hydroxy-L-erythro-5,6,7,8-tetrahydrobiopterin + L-dopa [RHEA:18201]
  Cofactors: Fe(2+)
  Regulation: Inhibited in feedback fashion by the catecholamine neurotransmitters, especially by dopamine in competition with tetrahydrobiopterin. Phosphorylation of several Ser/Thr residues in the N-terminus regulates the catalytic activity. Ser-31 and Ser-40 are readily phosphorylated to activate the catalytic activity. A Cysteine modification induced by N-ethylmaleimide (NEM), inhibits tyrosine 3-monooxygenase activity through the modification of the Cys-174.
  Location: Cytoplasm, perinuclear region. Nucleus. Cell projection, axon. Cytoplasm. Cytoplasmic vesicle, secretory vesicle, synaptic vesicle
  Function: Catalyzes the conversion of L-tyrosine to L-dihydroxyphenylalanine (L-Dopa), the rate-limiting step in the biosynthesis of cathecolamines, dopamine, noradrenaline, and adrenaline. Uses tetrahydrobiopterin and molecular oxygen to convert tyrosine to L-Dopa (By similarity). In addition to tyrosine, is able to catalyze the hydroxylation of phenylalanine and tryptophan with lower specificity (By similarity). Positively regulates the regression of retinal hyaloid vessels during postnatal development (By similarity).
  Evidence for the pathway: by similarity
